2-hydroxyestrone
Rattus norvegicus, Comparative Toxicogenomics Database, MeSH C024980

Interactions in context:
- 2-hydroxyestrone inhibits the reaction [Estradiol results in increased expression of CKB] (PMID 10030690)
